MIBiG BGC0000771: lipo-oligosaccharide

Organism: Campylobacter jejuni (NCBI taxon 197)
Biosynthetic class: saccharide
Locus: AY644679.1
Annotation: completeness unknown, quality questionable, entry retired (Low quality entry).

Compounds
- lipo-oligosaccharide